MNXR167375: reaction in the MetaNetX namespace

Reaction: octanoyl-CoA (MNXM1093479) + a 1-O-(1Z-alkenyl)-sn-glycero-3-phosphoethanolamine (MNXM1107282) = 1-O-(1Z)-alkenyl-2-octanoyl-sn-glycero-3-phosphoethanolamine (MNXM146819) + CoA (MNXM727276)
Not balanced or not checked.

The same reaction in each source database:
- Rhea 37763: a 1-O-(1Z-alkenyl)-sn-glycero-3-phosphoethanolamine + octanoyl-CoA = 1-O-(1Z)-alkenyl-2-octanoyl-sn-glycero-3-phosphoethanolamine + CoA
